MNXR205530: reaction in the MetaNetX namespace

Reaction: (9E)-tetradecenoic acid + cholesterol = cholesteryl myristelaidate + H2O
Mass and charge balanced.

The same reaction in each source database:
- VMH HMR_3541: Water + Cholest-5-En-3B-Yl (9Z-Tetradecenoate) => h + cholesterol + tetradecenoate (n-C14:1)
- VMH HMR_3687: Water + Cholest-5-En-3B-Yl (9Z-Tetradecenoate) => h + cholesterol + tetradecenoate (n-C14:1)
